Oxidative phosphorylation in Chrysomela knabi (Leaf beetle)

Class: Energy metabolism

Member: Cytochrome c oxidase subunit 1, gene COI, UniProt Q9B229, EC 7.1.1.9
  4 Fe(II)-[cytochrome c] + O2 + 8 H(+)(in) => 4 Fe(III)-[cytochrome c] + 2 H2O + 4 H(+)(out) [RHEA:11436]
  Cofactors: heme, Cu cation
  Location: Mitochondrion inner membrane; Multi-pass membrane protein
  Function: Component of the cytochrome c oxidase, the last enzyme in the mitochondrial electron transport chain which drives oxidative phosphorylation. The respiratory chain contains 3 multisubunit complexes succinate dehydrogenase (complex II, CII), ubiquinol-cytochrome c oxidoreductase (cytochrome b-c1 complex, complex III, CIII) and cytochrome c oxidase (complex IV, CIV), that cooperate to transfer electrons derived from NADH and succinate to molecular oxygen, creating an electrochemical gradient over the inner membrane that drives transmembrane transport and the ATP synthase. Cytochrome c oxidase is the component of the respiratory chain that catalyzes the reduction of oxygen to water. Electrons originating from reduced cytochrome c in the intermembrane space (IMS) are transferred via the dinuclear copper A center (CU(A)) of subunit 2 and heme A of subunit 1 to the active site in subunit 1, a binuclear center (BNC) formed by heme A3 and copper B (CU(B)). The BNC reduces molecular oxygen to 2 water molecules using 4 electrons from cytochrome c in the IMS and 4 protons from the mitochondrial matrix.
  Evidence for the pathway: by similarity
